Organism: Homo sapiens
Source: CollecTRI2
Regulator class: transcription cofactor
Content: signed links from curated resources and from text mining of abstracts (ExTRI2); counts in brackets are statements of an increase or a decrease

Activated targets (13):
- CCL2 (C-C motif chemokine ligand 2): ExTRI2; PMID 4032343
- CCL20 (C-C motif chemokine ligand 20): ExTRI2; PMID 22286692
- CD83 (CD83 molecule): ExTRI2; PMID 16299289
- CTLA4 (cytotoxic T-lymphocyte associated protein 4): ExTRI2; PMID 26450994
- CXCL14 (C-X-C motif chemokine ligand 14): ExTRI2; PMID 37904257
- CXCL8 (C-X-C motif chemokine ligand 8): ExTRI2; PMID 24162780
- IL1B (interleukin 1 beta): ExTRI2; PMID 34555775
- IL6 (interleukin 6): ExTRI2 (3 up, 0 down); PMID 19323392, 24162780
- PTGS2 (prostaglandin-endoperoxide synthase 2): ExTRI2 (2 up, 0 down); PMID 3451823, 19734466
- RIPK2 (receptor interacting serine/threonine kinase 2): ExTRI2; PMID 23300079, 36142312
- SOCS2 (suppressor of cytokine signaling 2): ExTRI2; PMID 22795647
- TNF (tumor necrosis factor): ExTRI2; PMID 26320862
- VCAM1 (vascular cell adhesion molecule 1): ExTRI2; PMID 24162780

Repressed targets (3):
- APAF1 (apoptotic peptidase activating factor 1): ExTRI2; PMID 26277751
- IDO1 (indoleamine 2,3-dioxygenase 1): ExTRI2 (0 up, 2 down); PMID 35725271, 37195178
- NOS2 (nitric oxide synthase 2): ExTRI2; PMID 3451823

Targets with no sign in the literature, given a positive sign by the database's default rules (6):
- AOPEP (aminopeptidase O (putative)): ExTRI2; PMID 35725271
- ATG16L1 (autophagy related 16 like 1): ExTRI2; PMID 20875485
- IRGM (immunity related GTPase M): ExTRI2; PMID 36142312
- NGF (nerve growth factor): ExTRI2; PMID 22341813
- PLAT (plasminogen activator, tissue type): ExTRI2; PMID 12722924
- TPI1 (triosephosphate isomerase 1): ExTRI2; PMID 25801609

Regulator: ATN1 (atrophin 1)
